Riboflavin biosynthesis in Shigella flexneri serotype 5b (strain 8401)

Class: Cofactor biosynthesis

Sub-pathway: 2-hydroxy-3-oxobutyl phosphate from D-ribulose 5-phosphate
Step 1 of 1: 3,4-dihydroxy-2-butanone 4-phosphate synthase, gene ribB (SFV_3085), UniProt Q0T0L7, EC 4.1.99.12
  D-ribulose 5-phosphate = (2S)-2-hydroxy-3-oxobutyl phosphate + formate + H(+) [RHEA:18457]
  Cofactors: Mg(2+), Mn(2+)
  Evidence for the pathway: by sequence model

Sub-pathway: 5-amino-6-(D-ribitylamino)uracil from GTP
Step 1 of 4: GTP cyclohydrolase-2, gene ribA (SFV_1290), UniProt Q0T5C0, EC 3.5.4.25
  GTP + 4 H2O = 2,5-diamino-6-hydroxy-4-(5-phosphoribosylamino)-pyrimidine + formate + 2 phosphate + 3 H(+) [RHEA:23704]
  Cofactors: Zn(2+)
  Function: Catalyzes the conversion of GTP to 2,5-diamino-6-ribosylamino-4(3H)-pyrimidinone 5'-phosphate (DARP), formate and pyrophosphate.
  Evidence for the pathway: by sequence model
